Protein: PPP1R1A (protein phosphatase 1 regulatory inhibitor subunit 1A)
Organism: Homo sapiens
Source: PhosphoSitePlus regulatory sites
Protein type: Inhibitor; Protein phosphatase, regulatory subunit
UniProt: Q13522

Modified sites with a known effect (3):
- T35 phosphorylation: QIRRRRPtPATLVLT | domain DARPP-32 | function: molecular association, regulation; enzymatic activity, inhibited; enzymatic activity, induced | protein binding: PPP1CA (induced) | note: PKA-thiophosphorylated form of inhibitor-1 displays a different affnity to native and recombinant enzyme | PMID 10811908; 29311589
- S67 phosphorylation: LKSTLAMsPRQRKKM | domain DARPP-32 | function: phosphorylation; enzymatic activity, induced | process: cytoskeletal reorganization | note: decreased contractility, and decreased PLB phosphorylation in PPP1R1A S67D and T75D mutants | PMID 10811908; 17416610
- T75 phosphorylation: PRQRKKMtRITPTMK | domain DARPP-32 | function: phosphorylation; enzymatic activity, induced | process: cytoskeletal reorganization | note: decreased contractility, and decreased PLB phosphorylation in PPP1R1A S67D and T75D mutants; Phosphorylation of PPP1R1A at T75 induces PP1 activity in isolated myocytes and in vitro. Phosphorylation of T75 significantly depresses myocyte contractility, by reducing cardiac contractility by reducing Ca2+ affinity of SERCA2a. | PMID 17046826; 17416610
